SP140: pathway-derived functional interactions
Reactome functional interaction network. Organism: Homo sapiens.

SP140 is acted on by [expression control] BATF, BCL11A, CTCF, E2F6, EBF1, EGR1, EP300, GABPA, IRF4, NFKB1, PAX5, POU2F2, RAD21, RFX5, SP1, SPI1, STAT3, TCF12, YY1, ZEB1.